Pathway figure: Molecular Mechanisms of Pesticide-induced Neurotoxicity: Relevance to Parkinson’s Disease
Paper: Molecular Mechanisms of Pesticide-induced Neurotoxicity: Relevance to Parkinson’s Disease. Rodrigo Franco, et al. Chem Biol Interact. ;188(2):289-300. PMC2942983, F2

Caption: The mechanisms by which paraquat enters the cell are still unknown. However, it is clear that paraquat can promote the generation of ROS in the cytoplasm by three distinct mechanisms including: 1) redox cycling, 2) inhibition of mitochondrial electron transport chain, and/or 3) induction/activation of ROS generating enzymes such as NADPH-oxidases. Paraquat has also been shown to induce neuronal oxidative stress through the activation of glial cells. Accumulation of ROS leads to oxidative stress observed by the oxidative modification of lipids, proteins and nucleic acids which mediate the activation of cell death signaling cascades. Neuron loss in PD is mostly associated with apoptosis, and paraquat-induced apoptosis has been demonstrated to involve mainly intrinsic pathways. Oxidative stress can directly induce the activation of the mitochondrial pathway of apoptosis. However, paraquat-induced oxidative stress has also been suggested to trigger the activation of ASK1/JNK signaling cascade through the induction of endoplasmic reticulum stress and the activation of IRE1, and also by the direct oxidation of Trx. Activation of SAPKs such as JNK has been demonstrated to regulate the activation/induction of pro-apoptotic Bcl-2 family members, which can further trigger the mitochondrial pathway of apoptosis by inducing cytochrome C (Cyt C) release and the activation of caspases.
